Text mining of the figure suggests these Homo sapiens genes: CLOCK, CA1, CAT

Caption: The coupled-clock pacemaker system of the sinoatrial node. Schematic illustration of the currents and functional interactions between the two oscillator subsystem contributing to the SN AP (A). The interplay of the regulatory molecules comprising the coupled-clock pacemaker system is illustrated in (B). Membrane clock (M-clock) of sinoatrial node pacemaker cells comprises the major surface membrane currents: L-type Ca2+ channels (ICaL), T-type Ca2+ channels (ICaT), delayed rectifier K+ channels (IK), hyperpolarization activated funny channels (If), Na+/Ca2+exchanger (NCX), and Na+/K+ ATPase (INaK). Regulatory factors that affect the function of proteins of both clocks are indicated with different colors: molecules with red letters couple the Ca2+ clock to the M-clock; factors in orange regulate both the M-clock and Ca2+ clock via the GPCR pathway. Interrupted lines refer to inhibitory effects. AC, adenylate-cyclase; CaM, calmodulin; cAMP, cyclic adenosine monophosphate; CaMKII, Ca2+/calmodulin-dependent protein kinase II; GPCR, G-protein coupled receptor; PDE, phosphodiesterase; PKA, protein kinase A; PLB, phospholamban; RyR, ryanodine receptor; SERCA, sarcoplasmic reticulum Ca2+ ATPase 2a.
Paper: The Cardiac Pacemaker Story—Fundamental Role of the Na+/Ca2+ Exchanger in Spontaneous Automaticity. Zsófia Kohajda, et al. Front Pharmacol. 2020;11:516. PMC7199655, F1
Pathway figure: Coupled-clock pacemaker system of the sinoatrial node
